L-tryptophan degradation via kynurenine pathway in Arthrobacter sp. (strain FB24)

Class: Amino-acid degradation

Sub-pathway: L-kynurenine from L-tryptophan
Step 1 of 2: Tryptophan 2,3-dioxygenase, gene kynA (Arth_1431), UniProt A0JUV5, EC 1.13.11.11
  L-tryptophan + O2 = N-formyl-L-kynurenine [RHEA:24536]
  Cofactors: heme
  Function: Heme-dependent dioxygenase that catalyzes the oxidative cleavage of the L-tryptophan (L-Trp) pyrrole ring and converts L-tryptophan to N-formyl-L-kynurenine. Catalyzes the oxidative cleavage of the indole moiety.
  Evidence for the pathway: by sequence model
